Organism: Homo sapiens
Category: Metabolic

Compounds and other labels in the diagram:
Amino acids; Protein

Pathway: Bromus inermis pollen Drug Metabolism (SMP0128230)